# RNF24
Type: protein
Organism: Homo sapiens
Identifier: Q9Y225
Protein name: RING finger protein 24

Curated causal relations that act on it:
Ub:E2 (complex: E2 conjugating enzyme, Ubiquitin) up-regulates the activity of RNF24 by ubiquitination.
  Evidence (PMID 34199813; Homo sapiens): The ubiquitination process is mediated sequentially by three classes of enzymes consisting of a Ub-activating enzyme E1, a Ub-conjugating enzyme E2, and a Ub ligase E3. Ub is first activated by E1 in an adenosine 5′-triphosphate (ATP)-dependent manner t